# dTDP-D-Fuc3NAc biosynthesis, Glc-1P => dTDP-D-Fuc3NAc
KEGG module M01023
Class: Pathway modules > Glycan metabolism > Nucleotide sugar biosynthesis

Reaction steps
Step 1: D-Glucose 1-phosphate => dTDP-glucose. dTTP + D-Glucose 1-phosphate <=> Diphosphate + dTDP-glucose (R02328, EC 2.7.7.24); catalysed by glucose-1-phosphate thymidylyltransferase (rfbA, rmlA, K00973). Genes: E. coli rfbA, rffH.
Step 2: dTDP-glucose => dTDP-4-oxo-6-deoxy-D-glucose. dTDP-glucose <=> dTDP-4-oxo-6-deoxy-D-glucose + H2O (R06513, EC 4.2.1.46); catalysed by dTDP-glucose 4,6-dehydratase (rfbB, rmlB, K01710). Genes: human TGDS; E. coli rfbB, rffG.
Step 3: dTDP-4-oxo-6-deoxy-D-glucose => dTDP-3-dehydro-6-deoxy-alpha-D-galactopyranose. dTDP-4-oxo-6-deoxy-D-glucose <=> dTDP-3-dehydro-6-deoxy-alpha-D-galactopyranose (R09904, EC 5.3.2.3); catalysed by TDP-4-oxo-6-deoxy-alpha-D-glucose-3,4-oxoisomerase (fdtA, K20679).
Step 4: dTDP-3-dehydro-6-deoxy-alpha-D-galactopyranose => dTDP-3-amino-3,6-dideoxy-alpha-D-galactopyranose. dTDP-3-amino-3,6-dideoxy-alpha-D-galactopyranose + 2-Oxoglutarate <=> dTDP-3-dehydro-6-deoxy-alpha-D-galactopyranose + L-Glutamate (R09824, EC 2.6.1.90); catalysed by dTDP-3-amino-3,6-dideoxy-alpha-D-galactopyranose transaminase (fdtB, K20680).
Step 5: dTDP-3-amino-3,6-dideoxy-alpha-D-galactopyranose => dTDP-3-acetamido-3,6-dideoxy-alpha-D-galactopyranose. Acetyl-CoA + dTDP-3-amino-3,6-dideoxy-alpha-D-galactopyranose <=> CoA + dTDP-3-acetamido-3,6-dideoxy-alpha-D-galactopyranose (R09873, EC 2.3.1.197); catalysed by dTDP-3-amino-3,6-dideoxy-alpha-D-galactopyranose 3-N-acetyltransferase (fdtC, K20681).

Required orthologs, block by block
Step 1: glucose-1-phosphate thymidylyltransferase (rfbA, rmlA, K00973)
Step 2: dTDP-glucose 4,6-dehydratase (rfbB, rmlB, K01710)
Step 3: TDP-4-oxo-6-deoxy-alpha-D-glucose-3,4-oxoisomerase (fdtA, K20679)
Step 4: dTDP-3-amino-3,6-dideoxy-alpha-D-galactopyranose transaminase (fdtB, K20680)
Step 5: dTDP-3-amino-3,6-dideoxy-alpha-D-galactopyranose 3-N-acetyltransferase (fdtC, K20681)

Logical definition
K00973 K01710 K20679 K20680 K20681

Pathways
- Polyketide sugar unit biosynthesis (map00523)
- O-Antigen nucleotide sugar biosynthesis (map00541)
- Metabolic pathways (map01100)
- Biosynthesis of nucleotide sugars (map01250)

Reaction modules
- RM043  Transamination and N-acetylation in deoxysugar biosynthesis

References
- Pfoestl A et al. Biosynthesis of dTDP-3-acetamido-3,6-dideoxy-alpha-D-galactose in Aneurinibacillus thermoaerophilus L420-91T. J Biol Chem 278:26410-7 (2003) doi:10.1074/jbc.M300858200
